Xylan degradation in Paenibacillus barcinonensis

Class: Glycan degradation

Member: Reducing-end xylose-releasing exo-oligoxylanase Rex8A, gene rex8A, UniProt A0A0S2UQQ5, EC 3.2.1.156
  Hydrolysis of (1->4)-beta-D-xylose residues from the reducing end of oligosaccharides. PMID:27316951
  Evidence for the pathway: experimental (PMID:27316951)
Member: Endo-1,4-beta-xylanase Xyn11E, gene xyn11E, UniProt V9TXH2, EC 3.2.1.8
  Endohydrolysis of (1->4)-beta-D-xylosidic linkages in xylans. PMID:24549767
  Location: Secreted
  Evidence for the pathway: experimental (PMID:24549767)
Member: Endo-1,4-beta-xylanase B, gene xynB, UniProt O69231, EC 3.2.1.8
  Endohydrolysis of (1->4)-beta-D-xylosidic linkages in xylans. PMID:12698280, PMID:8998999
  Regulation: Completely inhibited by Ag(2+), Cu(2+), Hg(2+), Mn(2+), Pb(2+) and Sn(2+). Strongly inhibited by Fe(2+) and Zn(2+). Co(2+) and Ni(2+) cause little inhibition while Ca(2+) and Mg(2+) do not affect enzyme activity, and Ba(2+) produces a small stimulating effect. Irreversibly inactivated by SDS in vitro.
  Location: Cytoplasm
Member: Endo-1,4-beta-xylanase C, gene xynC, UniProt O69230, EC 3.2.1.8
  Endohydrolysis of (1->4)-beta-D-xylosidic linkages in xylans. PMID:10463183
  Function: Endoxylanase with high hydrolytic activity on birchwood and oat spelt xylan. Xylotetraose, xylotriose, xylobiose and xylose are the main products from birchwood xylan hydrolysis. Shows increasing activity on xylo-oligosaccharides of increasing length. Displays very low hydrolytic activity on Avicel, carboxymethylcellulose (CMC) and p-nitrophenyl-beta-xylopyranoside. Also shows transxylosidase activity, allowing the formation of xylo-oligosaccharides of higher degree of polymerization than the starting substrate.
